RHEA:10592: a 3',5'-unsubstituted flavanone + reduced [NADPH--hemoprotein reductase] + O2 = a 3'-hydroxy,5'-unsubstituted flavanone + oxidized [NADPH--hemoprotein reductase] + H2O + H(+)

Left side:
- a 3',5'-unsubstituted flavanone [3',5'-unsubstituted flavanone]: CHEBI:138897; formula C15H2O2R10, charge 0; SMILES *c1cc(*)c(C2(*)Oc3c(*)c(*)c(*)c(*)c3C(=O)C2(*)*)c(*)c1
- reduced [NADPH--hemoprotein reductase]: GENERIC:11964; reactive part FMNH2 (CHEBI:57618)
- O2 [dioxygen]: CHEBI:15379; formula O2, charge 0; SMILES O=O
Right side:
- a 3'-hydroxy,5'-unsubstituted flavanone [3'-hydroxy-5'-unsubstituted flavanone]: CHEBI:138951; formula C15H2O3R10, charge 0; SMILES *c1cc(*)c(C2(*)Oc3c(*)c(*)c(*)c(*)c3C(=O)C2(*)*)c(*)c1O
- oxidized [NADPH--hemoprotein reductase]: GENERIC:11965; reactive part FMN (CHEBI:58210)
- H2O [water]: CHEBI:15377; formula H2O, charge 0; SMILES O
- H(+) [hydron]: CHEBI:15378; formula H, charge 1; SMILES [H+]
Reaction SMILES (left to right): *C1=CC(*)=C(C2(*)OC3=C(C(=O)C2(*)*)C(*)=C(*)C(*)=C3*)C(*)=C1.CC1=C(C)C=C2C(=C1)NC1=C(NC(=O)NC1=O)N2C[C@H](O)[C@H](O)[C@H](O)COP(=O)([O-])[O-].O=O>>*C1=CC(*)=C(C2(*)OC3=C(C(=O)C2(*)*)C(*)=C(*)C(*)=C3*)C(*)=C1O.CC1=C(C)C=C2C(=C1)/N=C1/C(=O)[N-]C(=O)N=C1N2C[C@H](O)[C@H](O)[C@H](O)COP(=O)([O-])[O-].[H]O[H].[H+]
Status: approved, chemically balanced.
Cross-references: MetaCyc RXN-7783; KEGG R07369
Comment: RHEA:10592 part of RHEA:55448
General form of 3 reaction(s):
- (2S)-naringenin + reduced [NADPH--hemoprotein reductase] + O2 = (S)-eriodictyol + oxidized [NADPH--hemoprotein reductase] + H2O + H(+) (RHEA:61096)
- (2R,3R)-dihydrokaempferol + reduced [NADPH--hemoprotein reductase] + O2 = (2R,3R)-dihydroquercetin + oxidized [NADPH--hemoprotein reductase] + H2O + H(+) (RHEA:61112)
- kaempferol + reduced [NADPH--hemoprotein reductase] + O2 = quercetin + oxidized [NADPH--hemoprotein reductase] + H2O + H(+) (RHEA:61124)

Enzymes curated in Swiss-Prot (8 proteins, 6 organisms):
- Crocosmia x crocosmiiflora (Montbretia) (Crocosmia aurea x Crocosmia pottsii): CYP75B138, Flavonoid 3',5'-hydroxylase CYP75B138 (A0A4D6Q414; physiological direction left-to-right; experimental; PMID:31004005)
- Petunia hybrida (Petunia): CYP75A1, Flavonoid 3',5'-hydroxylase 1 (P48418; physiological direction left-to-right; experimental; PMID:10476065); CYP75A3, Flavonoid 3',5'-hydroxylase 2 (P48419; physiological direction left-to-right; by similarity)
- Campanula medium (Canterbury bells): CYP75A6, Flavonoid 3',5'-hydroxylase (O04773; physiological direction left-to-right; by similarity)
- Eustoma russellianum (Showy prairie gentian) (Eustoma grandiflorum): CYP75A7, Flavonoid 3',5'-hydroxylase (O04790; physiological direction left-to-right; curator inference; PMID:10567704); CYP75A5, Flavonoid 3',5'-hydroxylase (Q96418; physiological direction left-to-right; by similarity)
- Gentiana triflora (Clustered gentian): CYP75A4, Flavonoid 3',5'-hydroxylase (Q96581; physiological direction left-to-right; by similarity)
- Solanum melongena (Eggplant) (Aubergine): CYP75A2, Flavonoid 3',5'-hydroxylase (P37120; physiological direction left-to-right; by similarity)

Literature: PMID:9892710, PMID:10567704, PMID:12232356
